Metabolic pathway of phenylalanine (Phe)
Phenylketonuria: a review of current and future treatments. Naz Al Hafid, et al. Transl Pediatr. 2015 Oct;4(4):304-317. PMC4728993, F1

Metabolic pathway of phenylalanine (Phe). “The primary pathway (blue box) is the catalytic conversion of L-Phe to L-Tyr by phenylalanine hydroxylase (PAH). In phenylketonuria (PKU), the deficiency of PAH enzyme leads to the production of phenylketones by an alternative pathway (red box). A third pathway (green box) can be found in plants and yeast involving the enzyme (adopted from Ho G 2014) ().

Possible Homo sapiens genes, matched automatically to the figure's text: GOT2, GOT1, DDC, PAH
